Hippocampal Physiology, Altered leads to Cognitive function, decreased
Key event relationship 748, AOP-Wiki
Upstream event: Hippocampal Physiology, Altered
Downstream event: Cognitive function, decreased

Taxa (evidence): rat (high), mouse (high), humans (high)
Life stages: During brain development (high)
Sex: Male (high), Female (high)

Part of:
- Inhibition of Thyroperoxidase and Subsequent Adverse Neurodevelopmental Outcomes in Mammals (AOP 42)
- Sodium Iodide Symporter (NIS) Inhibition and Subsequent Adverse Neurodevelopmental Outcomes in Mammals (AOP 134)
- Thyroid Receptor Antagonism and Subsequent Adverse Neurodevelopmental Outcomes in Mammals (AOP 300)
- Binding to voltage gate sodium channels during development leads to cognitive impairment (AOP 442)
- AhR activation in the liver leading to Subsequent Adverse Neurodevelopmental Outcomes in Mammals (AOP 458)
- AhR activation in the thyroid leading to Subsequent Adverse Neurodevelopmental Outcomes in Mammals (AOP 459)

Description:
It is a well-accepted assertion that hippocampal synaptic integrity and plasticity are essential for spatial information processing in animals and spatial and episodic memory in humans (Burgess, 2002; Martin et al., 2000; Sweatt, 2016). Many studies with a variety of techniques and approaches (e.g. nutritional and chemical stressors, gene knockouts) have linked hippocampal functional deficits to decreased spatial ability, context learning, and fear learning. Study of human disease states and conditions where hippocampal function is impaired (i.e., brain trauma, Alzheimer’s disease, temporal lobe epilepsy, Down’s Syndrome), and imaging studies of hippocampal activation during memory challenge, makes irrefutable that the hippocampus is essential for specific types of cognitive abilities. Decades of animal research has reinforced this assertion.
There are many forms of synaptic plasticity and numerous ways in which physiological function of neural circuits can be assessed. Similarly, there are many forms of learning and memory relying on different brain regions and and multiple tasks and specifics associated with these tasks that vary from laboratory to laboratory. An emerging field of computational cognitive neuroscience lies at the intersection of computational neuroscience, machine learning and neural network theory. These computational and theoretical frameworks support the participation of hippocampal synaptic transmission and plasticity in learning and memory in animals and humans (for review see: Ashby and Helie, 2012).

Evidence collection:
Most of the text in this KER was reviewed and revised as part of the OECD AOP project and approved in 2019. This text was developed using standard literature search procedures set to identify any links between anatomical changes in the hippocampus and subsequent changes in hippocampal physiology. The most important resulting papers were identified as having measured both KE5 and KE6. This was updated by a recent systematic search conducted by EFSA in 2021 and 2022 (see Appendix B of EFSA technical report, 2024). Additional papers, including those using gene models, were identified, and added to the text.

Weight of evidence:
The weight of evidence for physiological hippocampal function and episodic memory in humans and the animal analogue, spatial and fear-based context learning, is strong. Seminal studies over the past 60 years firmly established the cellular basis of behavior with synaptic plasticity (long term potentiation and long-term depression, LTP and LTD respectively). Recent work has provided details on the local hippocampal circuitry needed for memory formation and behavioral change (Sweatt, 2016). In humans, virtual reality experiments in large-scale spatial contexts show the convergence of spatial memory performance in normal patients with fMRI of the hippocampus clearly demonstrating the essentiality of hippocampal function to spatial learning (Burgess, 2002). This assertion is consistent with a wealth of animal data on hippocampal learning and memory. In rodent models, functional impairment of the hippocampus assessed using electrophysiological techniques is correlated with deficits in spatial memory typically assessed using mazes, and memory for context often assessed in fear-based learning paradigms (O’Keefe and Nadel, 1978; Clark et al., 2000; Squire, 2004; Eichenbaum, 2000; Panja and Bramham, 2014).

Biological plausibility:
The biological plausibility of the KER is rated as strong. It is well accepted that the normal hippocampal function is critical for the acquisition and memory of context and spatially mediated tasks in rodents and humans (Sweatt, 2016).

Empirical evidence:
Empirical support for this KER is strong. The requisite of hippocampal integrity to optimal visuo-spatial context learning (i.e., episodic memory) in humans and spatial learning in rodents is well documented. In vivo recording in conscious behaving animals has demonstrated activity-dependent neural changes taking place in the hippocampus during spatial learning (Gruart and Delgado-Garcia, 2007). Impairments in hippocampal function induced by drugs, chemicals, lesions, nutritional deficiencies, mutant or knock out models that cause changes in synaptic transmission, plasticity, and hippocampal network activity, are coincident with deficits in spatial and context-based fear learning (O’Keefe and Nadel, 1978; Bannerman et al., 2014; Lynch, 2004; Verret et al., 2012). Similarly, treatments found to enhance or facilitate hippocampal synaptic transmission and plasticity are associated with improved learning and memory (Deng et al., 2010; Novkovic et al., 2015; Andrade et al., 2015; Trivino-Paredes et al., 2016). A few examples of a large literature are briefly summarized below.
It is well known that n-Methyl-d-aspartate (NMDA)-mediated glutamatergic synaptic transmission is essential for the induction of hippocampal synaptic plasticity in the form of LTP. Blockade of this form of plasticity by selective NMDA-receptors blockers impairs LTP and hippocampal tests of learning and memory (reviewed in Sweatt, 2016). Perturbation of hippocampal plasticity and impaired spatial learning have been reported in adult offspring following prenatal ethanol exposure (An and Zhang, 2015). Developmental morphine exposure caused a decrease in the amplitude and slope of fEPSC sand inhibition of LTP in CA1 neurons fEPSPs that resulted in decreased maze performance (Aghighi et al., 2019). Developmental nutrition deficiency and hypoxic stress are both associated with, changes in synaptic structure, altered EPSPs, and hippocampal based cognitive behaviors (Dumets et al., 2020; Zhuravin et al., 2019). Rodent models of developmental TH insufficiency are associated with, impairments in hippocampal synaptic transmission and plasticity and are coincident with deficits in learning tasks that require the hippocampus (Opazo et al., 2008; Gilbert and Sui, 2006, Gilbert, 2011, Gilbert et al., 2016).
There are also several mutant mouse models that have linked changes in hippocampal physiology with alteration in cognitive behaviors. The fyn mutant mouse (fyn is a tyrosine kinase pathway) displays impairments in hippocampal synaptic transmission and plasticity, as well as spatial learning deficits (Grant et al., 1992). Brain-derived neurotrophic factor (BDNF) knockout animals exhibit synaptic plasticity deficits and learning impairments (Aarse et al., 2016; Panja and Bramham, 2014). In the Jacob/Nfsm model which also exhibits pronounced alterations in BDNF-mediated signaling, hippocampal synaptic transmission and plasticity impairments were accompanied by deficits in contextual fear conditioning and novel location recognition tasks (Spilker et al., 2016). The aryl-hydrocarbon receptor (AhR) knockout was shown to decrease hippocampal mossy fibers and impair maze performance (Powers et al., 2005).
Knockout of SALM4/Lrfn3, a synaptic adhesion molecule that modulates NMDA receptor function, increases NMDA-mediated currents and enhances contextual fear memory. In this model, control level of performance could be restored via treatment with fluoxetine, a selective serotonin reuptake inhibitor (Lie et al.,2021). Finally, a knockout of LIMK-1, a kinase associated with actin dynamics, was shown to alter hippocampal spine morphology and LTP, with subsequent changes in fear behaviors and a spatial learning task (Meng et al., 2002).
In humans, hippocampal physiology assessed using neuroimaging reveals activation of hippocampus upon engagement in spatial learning and episodic memory providing a direct linkage of these two specific KEs (Burgess, 2002). In fMRI studies of congenitally hypothyroid children, or children born to women with altered thyroid function during pregnancy, changes in hippocampal activity patterns during memory encoding and retention were observed and associated with memory impairments (Wheeler et al., 2012; 2015; Willoughby et al., 2013; 2014).
Temporal Evidence
The temporal nature of this KER is developmental (Seed et al., 2005). This has been demonstrated in multiple studies. It is well-recognized that there are critical developmental windows for disruption of the functional development of the hippocampus and the integrity of this structure is essential for later development of spatial ability, context learning, and fear learning. A wealth of studies has shown correlation between hippocampal LTP and spatial learning performance, as well as the role of glutamatergic synaptic transmission and BDNF-mediated signaling pathways in these processes (Bramham, 2007; Andero et al., 2014; Morris et al., 1986; Sweatt, 2016; Migaud et al., 1998). Although studies on reversibility are relatively rare, a few examples of deficits in hippocampal synaptic transmission and plasticity documented in knockout mouse models are described above. In addition, in slices from BDNF knockout animals, physiological function can be rescued with recombinant BDNF (Patterson et al., 1996).

Uncertainties and inconsistencies:
There are no inconsistencies in this KER, but there are some uncertainties. It is a widely held assertion that synaptic transmission and plasticity in the hippocampus underlie spatial learning (Martin et al., 2000; Gruart and Delgado-Garcia, 2007; Bramham, 2007). However, the causative relationship of which specific alterations in synaptic function are associated with specific cognitive deficits is difficult to ascertain given the many forms of learning and memory, and the complexity of synaptic interactions in even the simplest brain circuit.

Known modulating factors:
There are currently no known modulating factors.

Quantitative understanding:
Information does not exist to develop quantitative relationships between the KEs in this KER.

Response-response relationship:
Limited dose-response information is available. Mutation and knockout mouse models are not conducive to examination of varying levels of impairment at the physiological or behavioral level. Studies have investigated dose-dependency of impairments in hippocampal electrophysiological and behavior have been reported in animals suffering from developmental TH insufficiency (e.g., Gilbert and Sui, 2006; Gilbert, 2011; Gilbert et al., 2016).

Feedback loops:
There are currently no known feedforward/Feedback loops influencing this KER.

Taxonomic applicability:
Most work has been conducted with rodent models. Sex-specific differences in sensitivity to disruption and sex-dependent differences in behavioral performance of hippocampal tasks have been reported in both rodent models and human studies.

References:
Aarse J, Herlitze S, Manahan-Vaughan D. The requirement of BDNF for hippocampal synaptic plasticity is experience-dependent. Hippocampus. 2016 Jun;26(6):739-51.
Aghighi F, Mohammadifar M, Banafsheh HR, Salami M, Talaei SA. Behavioral and electrophysiological aspects of cognition in neonate rats lactated by morphine addicted mothers. Iran J Basic Med Sci 2019; 22:1059-1064. doi: 10.22038/ijbms.2019.36892.8789
An L, Zhang T. Prenatal ethanol exposure impairs spatial cognition and synaptic plasticity in female rats. Alcohol. 2015 Sep;49(6):581-8.
Andero R, Choi DC, Ressler KJ. BDNF-TrkB receptor regulation of distributed adult neural plasticity, memory formation, and psychiatric disorders. Prog Mol Biol Transl Sci. 2014. 122:169-92.
Andrade-Talavera Y, Benito I, Casañas JJ, Rodríguez-Moreno A, Montesinos ML. Rapamycin restores BDNF-LTP and the persistence of long-term memory in a model of Down's syndrome. Neurobiol Dis. 2015. 82:516-25
Ashby FG, Helie S. The Neurodynamics of Cognition: A Tutorial on Computational Cognitive Neuroscience. J Math Psychol. 2011 Aug 1;55(4):273-289.
Bannerman DM, Sprengel R, Sanderson DJ, McHugh SB, Rawlins JNP, Monyer H, Seeburg PH (2014) Hippocampal synaptic plasticity, spatial memory and anxiety. Nat Rev Neurosci 15:181-192.
Bramham CR. Control of synaptic consolidation in the dentate gyrus: mechanisms, functions, and therapeutic implications. Prog Brain Res. 2007. 163:453-71.
Burgess N (2002) The hippocampus, space, and viewpoints in episodic memory. Q J Exp Psychol A 55:1057-1080. Clark RE, Zola SM, Squire LR. Impaired recognition memory in rats after damage to the hippocampus. J Neurosci. 2000 Dec 1;20(23):8853-60.
Deng W, Aimone JB, Gage FH (2010) New neurons and new memories: how does adult hippocampal neurogenesis affect learning and memory Nat Rev Neurosci 11:339-350.
Dumetz F, Ginieis R, Bure C, Marie A, Alfos S, Pallet V, Bosch-Bouju C. Neuronal morphology and synaptic plasticity in the hippocampus of vitamin A deficient rats. Nutr Neurosci. 2022 Apr;25(4):779-790. doi: 10.1080/1028415X.2020.1809877. Epub 2020 Sep 12. PMID: 32924835.
Eichenbaum H. (2000). A cortical-hippocampal system for declarative memory. Nature reviews. Neuroscience, 1(1), 41–50. https://doi.org/10.1038/35036213
Gilbert ME (2011) Impact of low-level thyroid hormone disruption induced by propylthiouracil on brain development and function. Toxicol Sci 124:432-445.
Gilbert ME, Sanchez-Huerta K, Wood C (2016) Mild Thyroid Hormone Insufficiency During Development Compromises Activity- Dependent Neuroplasticity in the Hippocampus of Adult Male Rats. Endocrinology 157:774-787.
Gilbert ME, Sui L (2006) Dose-dependent reductions in spatial learning and synaptic function in the dentate gyrus of adult rats following developmental thyroid hormone insufficiency. Brain Res 1069:10-22.
Grant SG, O'Dell TJ, Karl KA, Stein PL, Soriano P, Kandel ER. Impaired long-term potentiation, spatial learning, and hippocampal development in fyn mutant mice. Science. 1992 Dec 18;258(5090):1903-10.
Gruart A, Delgado-García JM. Activity-dependent changes of the hippocampal CA3-CA1 synapse during the acquisition of associative learning in conscious mice. Genes Brain Behav. 2007 Jun;6 Suppl 1:24-31.
Lie E, Yeo Y, Lee EJ, Shin W, Kim K, Han KA, Yang E, Choi TY, Bae M, Lee S, Um SM, Choi SY, Kim H, Ko J, Kim E. SALM4 negatively regulates NMDA receptor function and fear memory consolidation. Commun Biol. 2021 Sep 29;4(1):1138. doi: 10.1038/s42003-021-02656-3. PMID: 34588597; PMCID: PMC8481232.
Lynch, M.A. (2004). Long-Term Potentiation and Memory. Physiological Reviews. 84:87-136.
Martin SJ, Grimwood PD, Morris RG. Synaptic plasticity and memory: an evaluation of the hypothesis. Annu Rev Neurosci. 2000. 23:649-711.
Meng Y, Zhang Y, Tregoubov V, Janus C, Cruz L, Jackson M, Lu WY, MacDonald JF, Wang JY, Falls DL, Jia Z. Abnormal spine morphology and enhanced LTP in LIMK-1 knockout mice. Neuron. 2002 Jul 3;35(1):121-33. doi: 10.1016/s0896-6273(02)00758-4. PMID: 12123613.
Migaud M, Charlesworth P, Dempster M, Webster LC, Watabe AM, Makhinson M, He Y, Ramsay MF, Morris RG, Morrison JH, O'Dell TJ, Grant SG. Enhanced long-term potentiation and impaired learning in mice with mutant postsynaptic density-95 protein. Nature. 1998 Dec 3;396(6710):433-9.
Morris RG, Frey U. Hippocampal synaptic plasticity: role in spatial learning or the automatic recording of attended experience? Phylos Trans R Soc Lond B Biol Sci. 1997 Oct 29;352(1360):1489-503. Review
Novkovic T, Mittmann T, Manahan-Vaughan D. BDNF contributes to the facilitation of hippocampal synaptic plasticity and learning enabled by environmental enrichment. Hippocampus. 2015 Jan;25(1):1-15.
O’Keefe, J. and Nadel, L. (1978). The Hippocampus as a Cognitive Map. Oxford: Oxford University Press.
Opazo MC, Gianini A, Pancetti F, Azkcona G, Alarcón L, Lizana R, Noches V, Gonzalez PA, Marassi MP, Mora S, Rosenthal D, Eugenin E, Naranjo D, Bueno SM, Kalergis AM, Riedel CA (2008), Maternal hypothyroxinemia impairs spatial learning and synaptic nature and function in the offspring. Endocrinology 149:5097-5106
Panja, D. and C. R. Bramham (2014). "BDNF mechanisms in late LTP formation: A synthesis and breakdown." Neuropharmacology 76 Pt C: 664-676.
Patterson SL, Abel T, Deuel TA, Martin KC, Rose JC, Kandel ER. Recombinant BDNF rescues deficits in basal synaptic transmission and hippocampal LTP in BDNF knockout mice. Neuron. 1996 Jun;16(6):1137-45.
Powers BE, Lin TM, Vanka A, Peterson RE, Juraska JM, Schantz SL. Tetrachlorodibenzo-p-dioxin exposure alters radial arm maze performance and hippocampal morphology in female AhR mice. Genes Brain Behav. 2005 Feb;4(1):51-9. doi: 10.1111/j.1601-183X.2004.00098.x. PMID: 15660668.
Schultz C, Engelhardt M, Anatomy of the hippocampal formation. Front Neurol Neurosci. 2014. 34:6-17
Seed J, Carney EW, Corley RA, Crofton KM, DeSesso JM, Foster PM, Kavlock R, Kimmel G, Klaunig J, Meek ME, Preston RJ, Slikker W Jr, Tabacova S, Williams GM, Wiltse J, Zoeller RT, Fenner-Crisp P, Patton DE. Overview: Using mode of action and life stage information to evaluate the human relevance of animal toxicity data. Crit Rev Toxicol. 2005 35:664-72.
Spilker C, Nullmeier S, Grochowska KM, Schumacher A, Butnaru I, Macharadze T, Gomes GM, Yuanxiang P, Bayraktar G, Rodenstein C, Geiseler C, Kolodziej A, Lopez-Rojas J, Montag D, Angenstein F, Bär J, D'Hanis W, Roskoden T, Mikhaylova M, Budinger E, Ohl FW, Stork O, Zenclussen AC, Karpova A, Schwegler H, Kreutz MR. A Jacob/Nsmf Gene Knockout Results in Hippocampal Dysplasia and Impaired BDNF Signaling in Dendritogenesis. PLoS Genet. 2016 Mar 15;12(3):e1005907
Squire LR 2004. Memory systems of the brain: A brief history and current perspective. Neurobiology of Learning and Memory, 82: 171-177
Sweatt JD. Neural plasticity and behavior - sixty years of conceptual advances. J Neurochem. 2016 Oct;139 Suppl 2:179-199. doi: 10.1111/jnc.13580. Review. PubMed PMID: 26875778.
Triviño-Paredes J, Patten AR, Gil-Mohapel J, Christie BR. The effects of hormones and physical exercise on hippocampal structural plasticity. Front Neuroendocrinol. 2016. 41:23-43.
Verret L, Mann EO, Hang GB, Barth AM, Cobos I, Ho K, Devidze N, Masliah E, Kreitzer AC, Mody I, Mucke L, Palop JJ. Inhibitory interneuron deficit links altered network activity and cognitive dysfunction in Alzheimer model. Cell. 2012Apr 27;149(3):708-21.
Wheeler SM, McAndrews MP, Sheard ED, Rovet J (2012) Visuospatial associative memory and hippocampal functioning in congenital hypothyroidism. J Int Neuropsychol Soc 18:49-56.
Wheeler SM, McLelland VC, Sheard E, McAndrews MP, Rovet JF (2015) Hippocampal Functioning and Verbal Associative Memory in Adolescents with Congenital Hypothyroidism. Front Endocrinol (Lausanne) 6:163.
Willoughby KA, McAndrews MP, Rovet J (2013) Effects of early thyroid hormone deficiency on children's autobiographical memory performance. J Int Neuropsychol Soc 19:419-429.
Willoughby KA, McAndrews MP, Rovet JF (2014) Effects of maternal hypothyroidism on offspring hippocampus and memory. Thyroid 24:576-584.
Zhuravin IA, Dubrovskaya NM, Vasilev DS, Postnikova TY, Zaitsev AV. Prenatal hypoxia produces memory deficits associated with impairment of long-term synaptic plasticity in young rats. Neurobiol Learn Mem. 2019 Oct;164:107066. doi: 10.1016/j.nlm.2019.107066. Epub 2019 Aug 7. PMID: 31400467.